Enzyme: difructose-dianhydride-III synthase
EC 4.2.1.178
Class: Lyases > Carbon-oxygen lyases > Hydro-lyases
Systematic name: inulobiose hydro-lyase (alpha-D-fructofuranose-beta-D-fructofuranose 2',1:2,3'-dianhydride-forming)
Also called: DFA-IIIase; difructose anhydride III hydrolase

Reaction:
* inulobiose = alpha-D-fructofuranose-beta-D-fructofuranose 2',1:2,3'-dianhydride + H2O

Reactions in KEGG:
* Inulobiose <=> alpha-D-Fructofuranose-beta-D-fructofuranose 2',1:2,3'-dianhydride + H2O (R12927)

Substrates:
* inulobiose

Products:
* alpha-D-fructofuranose-beta-D-fructofuranose 2',1:2,3'-dianhydride; H2O

Comment:
* The enzyme participates in an inulin degradation pathway, in which it forms inulobiose from difructose anhydride III. A conformational change in the enzyme from the bacterium Pseudarthrobacter chlorophenolicus results in it also catalysing the activity of EC 4.2.2.18, inulin fructotransferase (DFA-III-forming).

Orthologs:
* difructose-dianhydride-III synthase (K25596)

History:
* EC 4.2.1.178 created 2021

References:
* Tanaka T et al. Enzymic hydrolysis of di-D-fructofuranose 1, 2'; 2, 3' dianhydride with Arthrobacter ureafaciens. J Biochem 78:1201-6 (1975) PMID:1225919
* Neubauer A et al. Formation of inulobiose from difructoseanhydride III catalysed by a lysate from Arthrobacter ureafaciens ATCC 21124. Biocatalysis and Biotransformation 18:443-455 (2000)
* Saito K et al. Molecular cloning of the gene encoding the di-D-Fructofuranose 1,2':2,3' dianhydride hydrolysis enzyme (DFA IIIase) from Arthrobacter sp. H65-7. J Biosci Bioeng 95:538-40 (2003) PMID:16233453
* Yu S et al. Identification of a Novel Di-D-Fructofuranose 1,2':2,3' Dianhydride (DFA III) Hydrolysis Enzyme from Arthrobacter aurescens SK8.001. PLoS One 10:e0142640 (2015) PMID:26555784
* Yu S et al. Structural and functional basis of difructose anhydride III hydrolase, which sequentially converts inulin using the same catalytic residue. ACS Catalysis 8:10683-10697 (2018)
